Reaction: H2O + 1-Phosphatidyl-D-myo-inositol <-> 1,2-Diacyl-sn-glycerol + 1D-myo-Inositol 1-phosphate (SABIO-RK)
Pathways: Inositol phosphate metabolism; Metabolic pathways
KEGG Reaction: R03332